Pathway: Histidine metabolism - Homo sapiens (human)
KEGG pathway hsa00340
Organism: Homo sapiens (human) (Eukaryotes > Animals > Mammals > Primates)
Class: Metabolism > Amino acid metabolism

Histidine degradation, histidine => N-formiminoglutamate => glutamate (module M00045, complete in this genome):
1. L-Histidine => Urocanate. L-Histidine <=> Urocanate + Ammonia (R01168, EC 4.3.1.3). Catalysed by histidine ammonia-lyase: HAL (3034).
2. Urocanate => 4-Imidazolone-5-propanoate. 4-Imidazolone-5-propanoate <=> Urocanate + H2O (R02914, EC 4.2.1.49). Catalysed by urocanate hydratase: UROC1 (131669).
3. 4-Imidazolone-5-propanoate => N-Formimino-L-glutamate. 4-Imidazolone-5-propanoate + H2O <=> N-Formimino-L-glutamate (R02288, EC 3.5.2.7). Catalysed by imidazolonepropionase: AMDHD1 (144193).
4. N-Formimino-L-glutamate => N-Formyl-L-glutamate. Reaction R02286. No gene is listed for this step.
5. N-Formyl-L-glutamate => L-Glutamate. Reaction R00525. No gene is listed for this step.
Alternative to steps 4-5: N-Formimino-L-glutamate <=> L-Glutamate. 5-Formiminotetrahydrofolate + L-Glutamate <=> Tetrahydrofolate + N-Formimino-L-glutamate (R02287, EC 2.1.2.5). Catalysed by glutamate formiminotransferase / formiminotetrahydrofolate cyclodeaminase: FTCD (10841).

Further reactions:
N(pi)-Methyl-L-histidine => beta-Alanyl-N(pi)-methyl-L-histidine. ATP + N(pi)-Methyl-L-histidine + beta-Alanine <=> ADP + Orthophosphate + beta-Alanyl-N(pi)-methyl-L-histidine (R03286, EC 6.3.2.11). Catalysed by carnosine synthase: CARNS1 (57571).
beta-Alanyl-N(pi)-methyl-L-histidine => N(pi)-Methyl-L-histidine. beta-Alanyl-N(pi)-methyl-L-histidine + H2O <=> beta-Alanine + N(pi)-Methyl-L-histidine (R03288, EC 3.4.13.20). Catalysed by beta-Ala-His dipeptidase: CNDP1 (84735).
Imidazole-4-acetaldehyde => Imidazole-4-acetate. Imidazole-4-acetaldehyde + NAD+ + H2O <=> Imidazole-4-acetate + NADH + H+ (R04065, EC 1.2.1.3). Catalysed by aldehyde dehydrogenase (NAD+): ALDH2 (217), ALDH1B1 (219), ALDH3A2 (224); aldehyde dehydrogenase family 9 member A1: ALDH9A1 (223); aldehyde dehydrogenase family 7 member A1: ALDH7A1 (501).
N-Formyl-L-aspartate => L-Aspartate. N-Formyl-L-aspartate + H2O <=> Formate + L-Aspartate (R00526, EC 3.5.1.15). Catalysed by aspartoacylase: ASPA (443).
L-Histidine => Carnosine. ATP + L-Histidine + beta-Alanine <=> ADP + Orthophosphate + Carnosine (R01164, EC 6.3.2.11). Catalysed by carnosine synthase: CARNS1.
Carnosine => L-Histidine. Carnosine + H2O <=> beta-Alanine + L-Histidine (R01166, EC 3.4.13.18, 3.4.13.20). Catalysed by beta-Ala-His dipeptidase: CNDP1; cytosolic nonspecific dipeptidase: CNDP2 (55748).
L-Histidine => Histamine. L-Histidine <=> Histamine + CO2 (R01167, EC 4.1.1.22). Catalysed by histidine decarboxylase: HDC (3067).
Histamine => Imidazole-4-acetaldehyde. Histamine + Oxygen + H2O <=> Imidazole-4-acetaldehyde + Ammonia + Hydrogen peroxide (R02150, EC 1.4.3.22). Catalysed by diamine oxidase: AOC1 (26).
Histamine => N-Methylhistamine. S-Adenosyl-L-methionine + Histamine <=> S-Adenosyl-L-homocysteine + N-Methylhistamine (R02155, EC 2.1.1.8). Catalysed by histamine N-methyltransferase: HNMT (3176).
N-Methylhistamine => Methylimidazole acetaldehyde. N-Methylhistamine + H2O + Oxygen <=> Methylimidazole acetaldehyde + Ammonia + Hydrogen peroxide (R04674, EC 1.4.3.22, 1.4.3.4). Catalysed by monoamine oxidase: MAOA (4128), MAOB (4129); diamine oxidase: AOC1.
Methylimidazole acetaldehyde => Methylimidazoleacetic acid. Methylimidazole acetaldehyde + NAD+ + H2O <=> Methylimidazoleacetic acid + NADH + H+ (R04996, EC 1.2.1.5). Catalysed by aldehyde dehydrogenase (NAD(P)+): ALDH3A1 (218), ALDH3B1 (221), ALDH3B2 (222).
Carnosine => beta-Alanyl-N(pi)-methyl-L-histidine. S-Adenosyl-L-methionine + Carnosine <=> S-Adenosyl-L-homocysteine + beta-Alanyl-N(pi)-methyl-L-histidine (R02144, EC 2.1.1.22). Catalysed by carnosine N-methyltransferase: CARNMT1 (138199).

Compounds on the reference map, across all species:
L-Glutamate; 2-Oxoglutarate; L-Aspartate; 5-Phospho-alpha-D-ribose 1-diphosphate; L-Histidine; Carnosine; Histamine; N-Formimino-L-glutamate; Urocanate; L-Histidinol; N-Formyl-L-aspartate; N-Formyl-L-glutamate; L-Histidinol phosphate; N(pi)-Methyl-L-histidine; beta-Alanyl-N(pi)-methyl-L-histidine; 3-(Imidazol-4-yl)-2-oxopropyl phosphate; L-Histidinal; 1-(5-Phospho-D-ribosyl)-ATP; Phosphoribosyl-AMP; Imidazole-4-acetate; Imidazol-5-yl-pyruvate; N-Formimino-L-aspartate; 4-Imidazolone-5-propanoate; 1-(5-Phosphoribosyl)imidazole-4-acetate; D-erythro-1-(Imidazol-4-yl)glycerol 3-phosphate; 1-(5'-Phosphoribosyl)-5-amino-4-imidazolecarboxamide; 5-(5-Phospho-D-ribosylaminoformimino)-1-(5-phosphoribosyl)-imidazole-4-carboxamide; N-(5'-Phospho-D-1'-ribulosylformimino)-5-amino-1-(5''-phospho-D-ribosyl)-4-imidazolecarboxamide; N-Methylhistamine; Imidazole-4-acetaldehyde; (1-Ribosylimidazole)-4-acetate; 4-Imidazolone-5-acetate; 4-(beta-Acetylaminoethyl)imidazole; Hydantoin-5-propionate; Imidazole lactate; Ergothioneine; Thiourocanic acid; 4-Oxoglutaramate; Hercynine; Methylimidazole acetaldehyde; Methylimidazoleacetic acid; N-Carbamyl-L-glutamate; Isoglutamine; Formylisoglutamine; Dihydrourocanate; S-(Hercyn-2-yl)-L-cysteine S-oxide; gamma-L-Glutamyl-S-(hercyn-2-yl)-L-cysteine S-oxide

Modules complete in this genome:
Histidine degradation, histidine => N-formiminoglutamate => glutamate (M00045)

Network elements:
Histidine degradation (N01727): His -- HAL >> UROC1 >> AMDHD1 >> FTCD -> Glu
Histamine biosynthesis (N01729): His -- HDC -> Histamine

Drugs:
Phenelzine sulfate (USP); Tranylcypromine sulfate (USP); Safrazine hydrochloride (JAN); Toloxatone (INN); Brofaromine (INN); Moclobemide (USAN/INN); Befloxatone (INN); Iproniazid (INN); Isocarboxazid (INN); Brocresine (USAN/INN); Clorgiline (INN); Caroxazone (USAN/INN); Nialamide (INN); Iproclozide (INN); Tritoqualine (INN); Iproniazid phosphate; Phenelzine (BAN); Pirlindole (INN); Pirlindole hydrochloride; Tranylcypromine (INN)

Related pathways:
Pentose phosphate pathway; Purine metabolism; Alanine, aspartate and glutamate metabolism
